# myxothiazol biosynthesis polyketide synthase MtaE
KEGG ortholog K28576
Symbol: mtaE
